Pathway: phospholipid metabolism
Organism: Ralstonia nicotianae (strain ATCC BAA-1114 / GMI1000) (Ralstonia solanacearum)

Class: Lipid metabolism

Member: Phosphate acyltransferase, gene plsX (RSc1049), UniProt Q8Y0J5, EC 2.3.1.274
  a fatty acyl-[ACP] + phosphate = an acyl phosphate + holo-[ACP] [RHEA:42292]
  Location: Cytoplasm
  Function: Catalyzes the reversible formation of acyl-phosphate (acyl-PO(4)) from acyl-[acyl-carrier-protein] (acyl-ACP). This enzyme utilizes acyl-ACP as fatty acyl donor, but not acyl-CoA.
  Evidence for the pathway: by sequence model
Member: Glycerol-3-phosphate acyltransferase, gene plsY (RSc2546), UniProt Q8XWC8, EC 2.3.1.275
  an acyl phosphate + sn-glycerol 3-phosphate = a 1-acyl-sn-glycero-3-phosphate + phosphate [RHEA:34075]
  Location: Cell inner membrane; Multi-pass membrane protein
  Evidence for the pathway: by sequence model
